Isoscopoletin (cpd18060) in ModelSEED biochemistry

formula C10H8O4, charge 0; SMILES COc1cc2oc(=O)ccc2cc1O; InChIKey SYTYLPHCLSSCOJ-UHFFFAOYSA-N

Synonyms: 6-hydroxy-7-methoxy-2-benzopyrone; 6-hydroxy-7-methoxy-2H-1-benzopyran-2-one; 6-hydroxy-7-methoxy-2H-chromen-2-one; 6-hydroxy-7-methoxychromen-2-one; 6-hydroxy-7-methoxycoumarin; 6-hydroxyherniarin; 7-methoxyesculetin; 7-methyl esculetin

KEGG C18079; MetaCyc CPD-14453; ChEBI 81484

Formed in:
- Herniarin => Isoscopoletin (rxn28466)
- Esculetin <=> Isoscopoletin + Demethylated-methyl-acceptors (rxn28476)
- S-Adenosyl-L-methionine + Esculetin <=> S-Adenosyl-homocysteine + H+ + Isoscopoletin (rxn46814)
Consumed in:
- Isoscopoletin <=> Scoparone + Demethylated-methyl-acceptors (rxn28472)
- Isoscopoletin => 2 H+ + Ayapin (rxn28475)
- S-Adenosyl-L-methionine + Isoscopoletin <=> S-Adenosyl-homocysteine + H+ + Scoparone (rxn44476)